Pathway figure: Molecular Mechanism of Xingnao Kaiqiao Pill for Perioperative Neurocognitive Disorder and Its Correlation With Immune and Inflammatory Signaling Pathways Based on Network Pharmacology and Molecular Docking
Paper: Molecular Mechanism of Xingnao Kaiqiao Pill for Perioperative Neurocognitive Disorder and Its Correlation With Immune and Inflammatory Signaling Pathways Based on Network Pharmacology and Molecular Docking. Weiwei Zhang, et al. Front Aging Neurosci. 2022;14:925072. PMC9384889, F7
Automatic matches of the figure's words to Homo sapiens gene names (unchecked): TNF, TRAF2, MLKL, FADD, ITCH, CA12, 100187907, NOD2, JUNB
Automatic matches of the figure's words to Mus musculus gene names (unchecked): Tnf, thf, Traf2, Mlkl, Fadd, Itch, Dep1, Rip, Bel, Nod2, Junb

Caption: The TNF signaling pathway.
